Reaction: Galactocerebroside (homo sapiens) + sulfate = Sulfatide galactocerebroside (homo sapiens) + H2O
Not balanced or not checked.
Compounds:
- Galactocerebroside (homo sapiens) (MNXM1103989; biggM:galside_hs), C25H46NO8*, charge 0, SMILES [*]C(=O)N[C@@H](CO[C@@H]1O[C@H](CO)[C@H](O)[C@H](O)[C@H]1O)[C@H](O)/C=C/CCCCCCCCCCCCC
- sulfate (MNXM58; chebi:16189), O4S, charge -2, SMILES O=S(=O)([O-])[O-]
- Sulfatide galactocerebroside (homo sapiens) (MNXM7789; biggM:sgalside_hs)
- H2O (WATER; mnx:WATER), H2O, charge 0, SMILES [H]O[H]

The same reaction in each source database:
- BiGG: Galactocerebroside (homo sapiens) + H+ + Sulfate = H2O H2O + Sulfatide galactocerebroside (homo sapiens)

Names: Arylsulfatase A

Source identifiers: BiGG ARSA
MetaNetX MNXR95959
